# Flagellar motor switch protein FliM (fliM, b1945, UniProt P06974)

Organism: Escherichia coli K-12 MG1655
General function: chemotaxis
Specific function: FliM is one of three proteins (FliG, FliN, FliM) that forms the rotor-mounted switch complex (C ring), located at the base of the basal body. This complex interacts with the CheY and CheZ chemotaxis proteins, in addition to contacting components of the motor that determine the direction of flagellar rotation.

## Gene Ontology
Function: bacterial-type flagellum basal body; bacterial-type flagellum-dependent cell motility; chemotaxis; motor activity; plasma membrane